MNXR155776: 1 4 Diguanidinobutane transport via diffusion extracellular to periplasm

Reaction: 1 4 Diguanidinobutane (MNXM1092860) [side 1] = 1 4 Diguanidinobutane (MNXM1092860) [side 2]
Mass and charge balanced. Transport between compartments.
Compounds:
- 1 4 Diguanidinobutane (MNXM1092860; biggM:dgudbutn)

The same reaction in each source database:
- BiGG DGUDBUTNtex (1 4 Diguanidinobutane transport via diffusion extracellular to periplasm): 1 4 Diguanidinobutane [periplasm] = 1 4 Diguanidinobutane [extracellular]
- BiGG EX_dgudbutn_e (1 4 Diguanidinobutane exchange): 1 4 Diguanidinobutane [model boundary] = 1 4 Diguanidinobutane [extracellular]
